# syntaxin-binding protein 6
KEGG ortholog K08519
Symbol: STXBP6

Functional classification
* KEGG Orthology (KO) > Brite Hierarchies > Protein families: genetic information processing > Membrane trafficking
* Membrane trafficking > SNARE > VAMP, Ykt6, Sec22 (R) > Tomosyn

Genes in model organisms
* Homo sapiens (human): STXBP6
* Mus musculus (house mouse): Stxbp6
* Rattus norvegicus (rat): Stxbp6
* Danio rerio (zebrafish): stxbp6l, stxbp6

References
* Scales SJ et al. Amisyn, a novel syntaxin-binding protein that may regulate SNARE complex assembly. J Biol Chem 277:28271-9 (2002) doi:10.1074/jbc.M204929200
